MNXR131647: alcohol dehydrogenase (nicotinoprotein)

Reaction: 4-(hydroxylamino)-N,N-dimethylaniline (MNXM2616) + propanal (MNXM821) = N,N-dimethyl-4-nitrosoaniline (MNXM2697) + 1-propanol (MNXM6396)
Mass and charge balanced.
Compounds:
- 4-(hydroxylamino)-N,N-dimethylaniline (MNXM2616; chebi:59991), C8H12N2O, charge 0, SMILES CN(C)C1=CC=C(NO)C=C1
- propanal (MNXM821; chebi:17153), C3H6O, charge 0, SMILES CCC=O
- N,N-dimethyl-4-nitrosoaniline (MNXM2697; chebi:59990), C8H10N2O, charge 0, SMILES CN(C)C1=CC=C(N=O)C=C1
- 1-propanol (MNXM6396; chebi:28831), C3H8O, charge 0, SMILES CCCO
EC numbers: 1.1.99; 1.1.99.36 (alcohol dehydrogenase (nicotinoprotein))

The same reaction in each source database:
- SABIO-RK 12979: 1-Propanol + N,N-Dimethyl-4-nitrosoaniline = Propanal + 4-(Hydroxylamino)-N,N-dimethylaniline
